Pathway figure: Effects of different CRMs on oligodendrocyte lineage cells and the process of remyelination
Paper: The Roles of Caloric Restriction Mimetics in Central Nervous System Demyelination and Remyelination. Despoina Kaffe, et al. Curr Issues Mol Biol. 2023 Dec;45(12). PMC10742427, F3
Automatic matches of the figure's words to Homo sapiens gene names (unchecked): SIRT1, CREBBP, EIF4E, OPN1LW, PAG1, PCBP4, PRKAA1, PRKAA2, PRKAB1, PRKAB2, PRKAG1, PRKAG2, PRKAG3, NTRK2, BDNF, BDNF-AS, STAC3

Caption: The effects of different CRMs on oligodendrocyte lineage cells and the process of remyelination. Metformin administration promotes the recruitment of OPCs to the lesion site and attenuates demyelination through its ability to reduce oxidative stress and upregulate antioxidant enzymes. Furthermore, metformin promotes OPC proliferation via the blockage of autophagy and enhances OPC differentiation and maturation into myelinating OLs via CBP phosphorylation. The remyelination process is also enhanced by the modulation of AMPK/mTORC pathways in mature OLs. Apart from metformin, NAM and resveratrol can promote the remyelination process. NAM treatment promotes the maturation of OPCs via the BDNF/TrkB pathway. Resveratrol protects OLs by reducing the abundance of ROS while it also induces autophagy through the activation of SIRT1, a mechanism that likely supports remyelination. Finally, direct NAD+ supplementation facilitates the recruitment of OPCs and alleviates demyelination through the activation of the SIRT1 signaling pathway and, probably, through the induction of autophagy. OPCs: oligodendrocyte progenitor cells; OLs: oligodendrocytes; CBP: CREB-binding protein; mTORC: mammalian target of rapamycin complex; BDNF: brain-derived neurotrophic factor; TrkB: tropomyosin receptor kinase B; SIRT1: sirtuin 1. Created with BioRender.com (accessed on 21 November 2023)
